Candidate Homo sapiens genes, from OCR of the figure and alias matching: NECTIN2, PDGFA, 107966124

Caption: Model of the herpesvirus life cycle. All members of the Herpesviridae share a common structure, a mature virion composed of these four parts: genomic DNA, capsid, tegument, and envelope with glycoproteins. The innermost layer is viral DNA which located in an icosahedral protein cage called the capsid surrounded by a tegument proteins layer. The outermost layer is the envelope containing multiple glycoproteins. Infection is initiated when viral envelope glycoproteins bind to the specific types of cell surface receptors include HVEM, nectin-1/2, PDGFα, CD21 and 3-O-S HS etc. Post-binding events: viral particles enter into cells mainly through direct fusion with cell membrane or via an endocytic pathway. Next, viral capsid is dismantled and viral DNA enters host cell nucleus through nuclear pore. Within the nucleus, viral IE and E genes will be transcribed mediating the replication of viral genomic DNA. After 24h infection, transcript of the late (L) gene occurs and the produce capsid proteins so that a new nucleocapsid will assemble in host cell nucleus and guiding viral DNA to enter the capsid. After these immature particles pass through the nuclear membrane, they acquire an envelope. A secondary envelopment occurs in host cytoplasm to help virus forming mature virions, finally the virions leave the host cell via exocytosis.
Paper: Antiviral strategies targeting herpesviruses. Haisi Dong, et al. J Virus Erad. 2021 Sep;7(3):100047. PMC8187247, F1
Pathway figure: Antiviral strategies targeting herpesviruses
